# TUBA3E
Type: protein
Organism: Homo sapiens
Identifier: Q6PEY2
Protein name: Tubulin alpha-3E chain

Curated causal relations that act on it:
1. ATAT1 (Alpha-tubulin N-acetyltransferase 1) stabilizes TUBA3E by acetylation at Lys40 (DGQMPSDkTIGGGDD).
  Evidence (PMID 29703898; in vitro): Alpha-Tubulin acetyltransferase (alphaTAT1) is the major α-tubulin lysine-40 (K40) acetyltransferase in mammals, nematodes, and protozoa, and its activity plays a conserved role in several microtubule-based processes. The tubulin subunits of microtubules are acetylated, and lysine-40 (K40) of the alpha-tubulin subunit has been identified as an important conserved site of microtubule acetylation (6–8). This modification is considered a hallmark of stable, long-lived microtubules
2. Elongator complex (complex: ELP1, ELP6, ELP2, ELP5, ELP4, ELP3) up-regulates the activity of TUBA3E by acetylation.
  Evidence (PMID 19185337; Homo sapiens, HEK-293 cell): Elongator Subunits Interact with the Microtubules and Are Required for Proper Acetylation of α-Tubulin.
3. NUMA1 (Nuclear mitotic apparatus protein 1) up-regulates TUBA3E by binding.
  Evidence (PMID 11956313; Homo sapiens): Direct binding of numa to tubulin is mediated by a novel sequence motif in the tail domain that bundles and stabilizes microtubules.
4. TTL (Tubulin--tyrosine ligase) down-regulates TUBA3E by tyrosination.
  Evidence (PMID 22020298; Homo sapiens): Tubulin tyrosine ligase (ttl) adds a c-terminal tyr to __tubulin as part of a tyrosination/detyrosination cycle present in most eukaryotic cells. / ttl inhibits spontaneous tubulin polymerization